References for The Photo-activated Tolane-based Anion Antiporter (PTAA) Family (TC 2.B.135)

Chattopadhayay, S., K.V. Banzal, and P. Talukdar. (2025). Photo-activation of Tolane-based Synthetic Ion Channel for Transmembrane Chloride Transport. Angew Chem Int Ed Engl 64: e202414354.